Organism: Homo sapiens
Source: UniProt tissue, tissue

Members (4):
1. ITGA8, NRG1, SFRP4, SVEP1

Category: Mesenchymal cells